Soot
Gallus gallus, Comparative Toxicogenomics Database, MeSH D053260

Soot results in increased expression of mRNA:
- CASP2, HMOX1, NFKB1, SOD1 (PMID 29496469)

Soot results in decreased expression of mRNA:
- BCL2, GSTA2, IFNG (PMID 29496469)

Soot affects the expression of mRNA:
- CASP3, CASP8, CYCS (PMID 29496469)

Soot results in decreased activity of protein:
- CAT (PMID 29496469)

Effects on cell and tissue processes:
- Soot results in decreased glutathione biosynthetic process, in Embryo, Nonmammalian, Brain (PMID 29496469)
- Soot results in increased lipid catabolic process, in Embryo, Nonmammalian, Brain (PMID 29496469)
